Curated chemical-gene interactions, Comparative Toxicogenomics Database
Organism: Rattus norvegicus

Interactions in context:
- SULT1A1 protein results in increased sulfation of the compound (PMID 11181495)

Compound: pinocembrin (MeSH C016063)
